3A-Deolivosylpremithramycin B
KEGG compound C18710

[Properties]
  Formula: C47H62O21
  Exact mass: 962.3784
  Mol weight: 962.98

[Reactions]
  Premithramycin A3 + dTDP-D-olivose <=> 3A-Deolivosylpremithramycin B + dTDP (R09351, EC 2.4.1.-)
  3A-Deolivosylpremithramycin B + dTDP-D-olivose <=> Premithramycin B + dTDP (R09352, EC 2.4.1.-)

[Pathways]
  Biosynthesis of type II polyketide products (map01057)
  Metabolic pathways (map01100)
  Biosynthesis of secondary metabolites (map01110)

[Modules]
  Mithramycin biosynthesis, 4-demethylpremithramycinone => mithramycin (M00782)

[Classification]
  Lipids > PK  Polyketides > PK13 Aromatic polyketides > PK1312 Other aromatic polyketides

[Cross-references]
  PubChem: 124489384
